Relations of Homo sapiens CDA in HumanCyc, through Pathway Commons
These relations were computed from reaction records, so a cited paper may support only one of the underlying steps.

CDA catalyses a step that precedes the step catalysed by CPS1 [PMID 6249820, 7248316, 7923172]; GLUL [PMID 7923172, 8001985, 8422236, 8551033, 9359847, 14744791 and 4 more]; GMPR [PMID 7923172]; GMPR2 [PMID 7923172]; GNPDA1 [PMID 7923172]; GNPDA2 [PMID 7923172].